UMP biosynthesis via de novo pathway in Methylibium petroleiphilum (strain ATCC BAA-1232 / LMG 22953 / PM1)

Class: Pyrimidine metabolism

Sub-pathway: (S)-dihydroorotate from bicarbonate
Step 2 of 3: Aspartate carbamoyltransferase catalytic subunit, gene pyrB (Mpe_A0708), UniProt A2SDN1, EC 2.1.3.2
  carbamoyl phosphate + L-aspartate = N-carbamoyl-L-aspartate + phosphate + H(+) [RHEA:20013]
  Function: Catalyzes the condensation of carbamoyl phosphate and aspartate to form carbamoyl aspartate and inorganic phosphate, the committed step in the de novo pyrimidine nucleotide biosynthesis pathway.
  Evidence for the pathway: by sequence model

Sub-pathway: orotate from (S)-dihydroorotate (quinone route)
Step 1 of 1: Dihydroorotate dehydrogenase (quinone), gene pyrD (Mpe_A2138), UniProt A2SHQ5, EC 1.3.5.2
  (S)-dihydroorotate + a quinone = orotate + a quinol [RHEA:30187]
  Cofactors: FMN
  Location: Cell membrane; Peripheral membrane protein
  Evidence for the pathway: by sequence model

Sub-pathway: UMP from orotate
Step 1 of 2: Orotate phosphoribosyltransferase, gene pyrE (Mpe_A0088), UniProt A2SBW1, EC 2.4.2.10
  orotidine 5'-phosphate + diphosphate = orotate + 5-phospho-alpha-D-ribose 1-diphosphate [RHEA:10380]
  Cofactors: Mg(2+)
  Function: Catalyzes the transfer of a ribosyl phosphate group from 5-phosphoribose 1-diphosphate to orotate, leading to the formation of orotidine monophosphate (OMP).
  Evidence for the pathway: by sequence model
Step 2 of 2: Orotidine 5'-phosphate decarboxylase, gene pyrF (Mpe_A3625), UniProt A2SLY9, EC 4.1.1.23
  orotidine 5'-phosphate + H(+) = UMP + CO2 [RHEA:11596]
  Evidence for the pathway: by sequence model
